Pathway: IMP biosynthesis via de novo pathway
Organism: Saccharolobus islandicus (strain M.14.25 / Kamchatka #1) (Sulfolobus islandicus)

Class: Purine metabolism

Sub-pathway: 5-amino-1-(5-phospho-D-ribosyl)imidazole from N(2)-formyl-N(1)-(5-phospho-D-ribosyl)glycinamide
Step 1 of 2: Phosphoribosylformylglycinamidine synthase subunit PurL, gene purL (M1425_1503), UniProt C3MW31, EC 6.3.5.3
  N(2)-formyl-N(1)-(5-phospho-beta-D-ribosyl)glycinamide + L-glutamine + ATP + H2O = 2-formamido-N(1)-(5-O-phospho-beta-D-ribosyl)acetamidine + L-glutamate + ADP + phosphate + H(+) [RHEA:17129]
  Location: Cytoplasm
  Function: Part of the phosphoribosylformylglycinamidine synthase complex involved in the purines biosynthetic pathway. Catalyzes the ATP-dependent conversion of formylglycinamide ribonucleotide (FGAR) and glutamine to yield formylglycinamidine ribonucleotide (FGAM) and glutamate. The FGAM synthase complex is composed of three subunits. PurQ produces an ammonia molecule by converting glutamine to glutamate. PurL transfers the ammonia molecule to FGAR to form FGAM in an ATP-dependent manner. PurS interacts with PurQ and PurL and is thought to assist in the transfer of the ammonia molecule from PurQ to PurL.
  Evidence for the pathway: by sequence model
